A KEGG ortholog group

Functional classification:
- KEGG Orthology (KO) > Brite Hierarchies > Protein families: genetic information processing > Ribosome biogenesis
- Ribosome biogenesis > Eukaryotic type > Other ribosome biogenesis factors

Name of this ortholog: ERBB-3 binding protein
KEGG ortholog K26736
Symbol: PA2G4, EBP1

Genes in model organisms:
- Homo sapiens (human): PA2G4
- Mus musculus (house mouse): Pa2g4
- Drosophila melanogaster (fruit fly): CG10576
- Caenorhabditis elegans (nematode): W08E12.7
- Arabidopsis thaliana (thale cress): ATG2
- Rattus norvegicus (rat): Pa2g4
- Danio rerio (zebrafish): pa2g4b, pa2g4a
- Schizosaccharomyces pombe (fission yeast): cdb4
- Oryza sativa japonica (Japanese rice): 4338500

Cross-references:
- COG: COG0024

References:
- Yoo JY et al. Interaction of the PA2G4 (EBP1) protein with ErbB-3 and regulation of this binding by heregulin. Br J Cancer 82:683-90 (2000) doi:10.1054/bjoc.1999.0981
